Ortholog: TetR/AcrR family transcriptional regulator, regulator of cefoperazone and chloramphenicol sensitivity
KEGG ortholog K23777
Symbol: cecR

[Functional classification]
- KEGG Orthology (KO) > Brite Hierarchies > Protein families: genetic information processing > Transcription factors
- Transcription factors > Prokaryotic type > Helix-turn-helix > TetR/AcrR family

[Genes in model organisms]
- Escherichia coli K-12 MG1655: cecR

[Cross-references]
- COG: COG1309

[References]
- Yamanaka Y et al. Transcription factor CecR (YbiH) regulates a set of genes affecting the sensitivity of Escherichia coli against cefoperazone and chloramphenicol. Microbiology 162:1253-64 (2016) doi:10.1099/mic.0.000292
